Caption: Energy conservation as high-energy phosphate bonds from carbon oxidation and carbon reduction [modified from ]. (A) Mechanism of the D-glyceraldehyde-3-phosphate dehydrogenase reaction in the glycolytic (oxidative) direction to generate the mixed anhydride bond in 1,3-bisphospho-D-glycerate. R = CH(OH)CH2OPO32–. The vertical arrow underscores the oxidative nature of the reaction in the energy-conserving direction. (B) Synthesis of acyl phosphate from H2 and CO2 as it occurs in the acetyl CoA pathway. Modified from and . The reactions are drawn from data compiled in , in , in , and in . Some methanogens can generate reduced ferredoxin via an energy-conserving hydrogenase, Ech, which does not entail bifurcation, but operates at the expense of an ion gradient, the generation of which demands bifurcation at the Mvh–Hdr complex () in methanogens without cytochromes.
Paper: Older Than Genes: The Acetyl CoA Pathway and Origins. William F. Martin. Front Microbiol. 2020;11:817. PMC7325901, F4
Pathway figure: Energy conservation as high-energy phosphate bonds from carbon oxidation and carbon reduction [modified from ]
